Reaction: 2 3'-Phosphoadenylyl sulfate + 24(S)-Hydroxycholesterol <-> 2 H+ + 2 Adenosine 3',5'-bisphosphate + (24S)-Hydroxycholesterol 3,24-disulfate (SABIO-RK)

Homo sapiens: alcohol sulfotransferase (EC 2.8.2.2), SULT1E1 (P49888). Source: 24-hydroxycholesterol sulfation by human cytosolic sulfotransferases: formation of monosulfates and disulfates, molecular modeling, sulfatase sensitivity, and inhibition of liver x receptor activation (PMID 19589875).
  24(S)-Hydroxycholesterol + 3'-Phosphoadenylyl sulfate => (24S)-Hydroxycholesterol 3,24-disulfate + H+ + Adenosine 3',5'-bisphosphate; recombinant; pH 7.4, 37 °C; kcat 0.06667 s^-1, Vmax 233.3 mol s^-1 mol^-1, concentration(3'-Phosphoadenylyl sulfate) 1e-05 M, Km(24(S)-Hydroxycholesterol) 4.9e-06 M, concentration(24(S)-Hydroxycholesterol) 0 to 1e-05 M
Homo sapiens: alcohol sulfotransferase (EC 2.8.2.2), SULT2A1 (Q06520). Source: 24-hydroxycholesterol sulfation by human cytosolic sulfotransferases: formation of monosulfates and disulfates, molecular modeling, sulfatase sensitivity, and inhibition of liver x receptor activation (PMID 19589875).
  3'-Phosphoadenylyl sulfate + 24(S)-Hydroxycholesterol => (24S)-Hydroxycholesterol 3,24-disulfate + H+ + Adenosine 3',5'-bisphosphate; recombinant; pH 7.4, 37 °C; kcat 2.217 s^-1, concentration(24(S)-Hydroxycholesterol) 0 to 1e-05 M, concentration(3'-Phosphoadenylyl sulfate) 1e-05 M, Vmax 3317 mol s^-1 mol^-1, Km(24(S)-Hydroxycholesterol) 1.5e-06 M